An enzyme

Reaction
* 2-oxepin-2(3H)-ylideneacetyl-CoA + H2O = 3-oxo-5,6-dehydrosuberyl-CoA semialdehyde

Reactions in KEGG
* 2-Oxepin-2(3H)-ylideneacetyl-CoA + H2O <=> 3-Oxo-5,6-dehydrosuberyl-CoA semialdehyde (R09836)

Substrates
* 2-oxepin-2(3H)-ylideneacetyl-CoA; H2O

Products
* 3-oxo-5,6-dehydrosuberyl-CoA semialdehyde

Pathways
* Phenylalanine metabolism (map00360)
* Metabolic pathways (map01100)
* Microbial metabolism in diverse environments (map01120)

Name of this enzyme: oxepin-CoA hydrolase
EC 3.3.2.12
Class: Hydrolases > Acting on ether bonds > Ether hydrolases
Systematic name: 2-oxepin-2(3H)-ylideneacetyl-CoA hydrolase
Also called: paaZ (gene name)

Comment
* The enzyme from Escherichia coli is a bifunctional fusion protein that also catalyses EC 1.2.1.91, 3-oxo-5,6-dehydrosuberyl-CoA semialdehyde dehydrogenase. Combined the two activities result in a two-step conversion of oxepin-CoA to 3-oxo-5,6-dehydrosuberyl-CoA, part of an aerobic phenylacetate degradation pathway [1,3,4]. The enzyme from Escherichia coli also exhibits enoyl-CoA hydratase activity utilizing crotonyl-CoA as a substrate [2].

Orthologs
* oxepin-CoA hydrolase / 3-oxo-5,6-dehydrosuberyl-CoA semialdehyde dehydrogenase (paaZ, K02618): E. coli paaZ

History
* EC 3.3.2.12 created 2011 as EC 3.7.1.16, transferred 2013 to EC 3.3.2.12

References
* Ferrandez A et al. Catabolism of phenylacetic acid in Escherichia coli. Characterization of a new aerobic hybrid pathway. J Biol Chem 273:25974-86 (1998) PMID:9748275
* Park SJ and Lee SY. Identification and characterization of a new enoyl coenzyme A hydratase involved  in biosynthesis of medium-chain-length polyhydroxyalkanoates in recombinant Escherichia coli. J Bacteriol 185:5391-7 (2003) PMID:12949091
* Ismail W et al. Functional genomics by NMR spectroscopy. Phenylacetate catabolism in Escherichia  coli. Eur J Biochem 270:3047-54 (2003) PMID:12846838
* Teufel R et al. Bacterial phenylalanine and phenylacetate catabolic pathway revealed. Proc Natl Acad Sci U S A 107:14390-5 (2010) PMID:20660314
